Equation: 7-phospho-2-dehydro-3-deoxy-D-arabino-heptonate = 3-dehydroquinate + phosphate
Left side:
- 7-phospho-2-dehydro-3-deoxy-D-arabino-heptonate: CHEBI:58394; formula C7H10O10P, charge -3; SMILES O=C([O-])C(=O)C[C@@H](O)[C@H](O)[C@H](O)COP(=O)([O-])[O-]
Right side:
- 3-dehydroquinate: CHEBI:32364; formula C7H9O6, charge -1; SMILES O=C1C[C@@](O)(C(=O)[O-])C[C@@H](O)[C@@H]1O
- phosphate [hydrogenphosphate]: CHEBI:43474; formula HO4P, charge -2; SMILES O=P([O-])([O-])O
Reaction SMILES (left to right): O=C([O-])C(=O)C[C@@H](O)[C@H](O)[C@H](O)COP(=O)([O-])[O-]>>O=C1C[C@@](O)(C(=O)[O-])C[C@@H](O)[C@@H]1O.O=P([O-])([O-])O
Status: approved, chemically balanced.

- Listeria monocytogenes serovar 1/2a (strain ATCC BAA-679 / EGD-e): aroB (Q8Y5X6; by sequence model)
- Listeria welshimeri serovar 6b (strain ATCC 35897 / DSM 20650 / CCUG 15529 / CIP 8149 / NCTC 11857 / SLCC 5334 / V8): aroB (A0AK39; by sequence model)
- Lodderomyces elongisporus (strain ATCC 11503 / CBS 2605 / JCM 1781 / NBRC 1676 / NRRL YB-4239) (Yeast) (Saccharomyces elongisporus): ARO1-2 (A5H2P4; by sequence model); ARO1-1 (A5H2Q8; by sequence model)
- Lysinibacillus sphaericus (strain C3-41): aroB (B1HTD2; by sequence model)
- Macrococcoides caseolyticum (strain JCSC5402) (Macrococcus caseolyticus): aroB (B9E6K7; by sequence model)
- Malassezia globosa (strain ATCC MYA-4612 / CBS 7966) (Dandruff-associated fungus): MGL_3989 (A8QCB2; by sequence model)
- Mannheimia succiniciproducens (strain KCTC 0769BP / MBEL55E): aroB (Q65R35; by sequence model)
- Marinomonas sp. (strain MWYL1): aroB (A6W2T3; by sequence model)
- Mesorhizobium japonicum (strain LMG 29417 / CECT 9101 / MAFF 303099) (Mesorhizobium loti (strain MAFF 303099)): aroB (Q98FY1; by sequence model)
- Methylacidiphilum infernorum (isolate V4) (Methylokorus infernorum (strain V4)): aroB (B3DUF9; by sequence model)
- Methylococcus capsulatus (strain ATCC 33009 / NCIMB 11132 / Bath): aroB (Q60BY2; by sequence model)
- Microcystis aeruginosa (strain NIES-843 / IAM M-2473): aroB (B0JID6; by sequence model)
- Mycobacterium bovis (strain ATCC BAA-935 / AF2122/97): aroB (P0A4Z5; by sequence model)
- Mycobacterium leprae (strain TN): aroB (Q9CCS4; by sequence model)
- Mycobacterium tuberculosis (strain ATCC 25618 / H37Rv): aroB (P9WPX9; by sequence model)
- Mycobacterium tuberculosis (strain CDC 1551 / Oshkosh): aroB (P9WPX8; by sequence model)
- Mycolicibacterium gilvum (strain PYR-GCK) (Mycobacterium gilvum (strain PYR-GCK)): aroB (A4TBX8; by sequence model)
- Mycolicibacterium paratuberculosis (strain ATCC BAA-968 / K-10) (Mycobacterium paratuberculosis): aroB (Q741J7; by sequence model)
- Mycolicibacterium vanbaalenii (strain DSM 7251 / JCM 13017 / BCRC 16820 / KCTC 9966 / NRRL B-24157 / PYR-1) (Mycobacterium vanbaalenii): aroB (A1T8F5; by sequence model)
- Mycosarcoma maydis (Corn smut fungus) (Ustilago maydis): UMAG_03607 (Q4P8F6; by sequence model)
- Natranaerobius thermophilus (strain ATCC BAA-1301 / DSM 18059 / JW/NM-WN-LF): aroB (B2A259; by sequence model)
- Neisseria gonorrhoeae: aroB (O50468; by sequence model)
- Neisseria gonorrhoeae (strain ATCC 700825 / FA 1090): aroB (Q5FAD4; by sequence model)
- Neisseria gonorrhoeae (strain NCCP11945): aroB (B4RQ17; by sequence model)
- Neisseria meningitidis serogroup A / serotype 4A (strain DSM 15465 / Z2491): aroB (Q9JVW5; by sequence model)
- Neisseria meningitidis serogroup B (strain ATCC BAA-335 / MC58): aroB (Q9JY01; by sequence model)
- Neisseria meningitidis serogroup C (strain 053442): aroB (A9M1U4; by sequence model)
- Neisseria meningitidis serogroup C / serotype 2a (strain ATCC 700532 / DSM 15464 / FAM18): aroB (A1KS84; by sequence model)
- Neurospora crassa (strain ATCC 24698 / 74-OR23-1A / CBS 708.71 / DSM 1257 / FGSC 987): aro-1 (Q8X071; by sequence model)
- Nitratiruptor sp. (strain SB155-2): aroB (A6Q3Y3; by sequence model)
- Nitrobacter hamburgensis (strain DSM 10229 / NCIMB 13809 / X14): aroB (Q1QQW6; by sequence model)
- Nitrobacter winogradskyi (strain ATCC 25391 / DSM 10237 / CIP 104748 / NCIMB 11846 / Nb-255): aroB (Q3SVM8; by sequence model)
- Nitrosococcus oceani (strain ATCC 19707 / BCRC 17464 / JCM 30415 / NCIMB 11848 / C-107): aroB (Q3JEG3; by sequence model)
- Nitrosomonas europaea (strain ATCC 19718 / CIP 103999 / KCTC 2705 / NBRC 14298): aroB (Q82TB9; by sequence model)
- Nitrosomonas eutropha (strain DSM 101675 / C91 / Nm57): aroB (Q0AJ12; by sequence model)
- Nitrosospira multiformis (strain ATCC 25196 / NCIMB 11849 / C 71): aroB (Q2YB61; by sequence model)
- Nocardia farcinica (strain IFM 10152): aroB (Q5YTK6; by sequence model)
- Nostoc punctiforme (strain ATCC 29133 / PCC 73102): aroB (B2J913; by sequence model)
- Nostoc sp. (strain PCC 7120 / SAG 25.82 / UTEX 2576): aroB (Q8YVQ0; by sequence model)
- Oceanobacillus iheyensis (strain DSM 14371 / CIP 107618 / JCM 11309 / KCTC 3954 / HTE831): aroB (Q8EQB7; by sequence model)
- Opitutus terrae (strain DSM 11246 / JCM 15787 / PB90-1): aroB (B1ZQS6; by sequence model)
- Paenarthrobacter aurescens (strain TC1): aroB (A1R703; by sequence model)
- Parabacteroides distasonis (strain ATCC 8503 / DSM 20701 / CIP 104284 / JCM 5825 / NCTC 11152): aroB (A6LEZ7; by similarity)
- Paracoccidioides brasiliensis (strain Pb03): PABG_02447 (C0S433; by sequence model)
- Paracoccidioides brasiliensis (strain Pb18): PADG_00875 (C1FYJ9; by sequence model)
- Paracoccidioides lutzii (strain ATCC MYA-826 / Pb01) (Paracoccidioides brasiliensis): PAAG_07102 (C1H8L1; by sequence model)
- Paracoccus denitrificans (strain Pd 1222): aroB (A1B1J4; by sequence model)
- Parastagonospora nodorum (strain SN15 / ATCC MYA-4574 / FGSC 10173) (Glume blotch fungus) (Phaeosphaeria nodorum): SNOG_01444 (Q0V3H0; by sequence model)
- Parasynechococcus marenigrum (strain WH8102): aroB (Q7U6M8; by sequence model)
- Pasteurella multocida (strain Pm70): aroB (P57924; by sequence model)
- Pectobacterium atrosepticum (strain SCRI 1043 / ATCC BAA-672) (Erwinia carotovora subsp. atroseptica): aroB (Q6CZQ9; by sequence model)
- Pectobacterium carotovorum subsp. carotovorum (strain PC1): aroB (C6DGD4; by sequence model)
- Pelagibacter ubique (strain HTCC1062): aroB (Q4FNG5; by sequence model)
- Pelobacter propionicus (strain DSM 2379 / NBRC 103807 / OttBd1): aroB (A1AQL5; by sequence model)
- Pelotomaculum thermopropionicum (strain DSM 13744 / JCM 10971 / SI): aroB (A5D374; by sequence model)
- Penicillium rubens (strain ATCC 28089 / DSM 1075 / NRRL 1951 / Wisconsin 54-1255) (Penicillium chrysogenum): aroM (B6HAA7; by sequence model)
- Phenylobacterium zucineum (strain HLK1): aroB (B4RG33; by sequence model)
- Photobacterium profundum (strain SS9): aroB (Q6LVF5; by sequence model)
- Photorhabdus laumondii subsp. laumondii (strain DSM 15139 / CIP 105565 / TT01) (Photorhabdus luminescens subsp. laumondii): aroB (Q7NA56; by sequence model)
- Picosynechococcus sp. (strain ATCC 27264 / PCC 7002 / PR-6) (Agmenellum quadruplicatum): aroB (B1XKA0; by sequence model)
- Picrophilus torridus (strain ATCC 700027 / DSM 9790 / JCM 10055 / NBRC 100828 / KAW 2/3): aroB (Q6L1G8; by similarity)
- Pneumocystis carinii: arom (Q12659; by sequence model)
- Podospora anserina (strain S / ATCC MYA-4624 / DSM 980 / FGSC 10383) (Pleurage anserina): Pa_6_5280 (B2B223; by sequence model)
- Prochlorococcus marinus (strain AS9601): aroB (A2BQG2; by sequence model)
- Prochlorococcus marinus (strain MIT 9211): aroB (A9BA66; by sequence model)
- Prochlorococcus marinus (strain MIT 9215): aroB (A8G451; by sequence model)
- Prochlorococcus marinus (strain MIT 9301): aroB (A3PC83; by sequence model)
- Prochlorococcus marinus (strain MIT 9303): aroB (A2C9Z1; by sequence model)
- Prochlorococcus marinus (strain MIT 9312): aroB (Q31BK2; by sequence model)
- Prochlorococcus marinus (strain MIT 9313): aroB (Q7V7S1; by sequence model)
- Prochlorococcus marinus (strain MIT 9515): aroB (A2BW03; by sequence model)
- Prochlorococcus marinus (strain NATL1A): aroB (A2C1E0; by sequence model)
- Prochlorococcus marinus (strain NATL2A): aroB (Q46LM0; by sequence model)
- Prochlorococcus marinus (strain SARG / CCMP1375 / SS120): aroB (Q7VBT3; by sequence model)
- Prochlorococcus marinus subsp. pastoris (strain CCMP1986 / NIES-2087 / MED4): aroB (Q7V209; by sequence model)
- Proteus mirabilis (strain HI4320): aroB (B4F0B1; by sequence model)
- Protochlamydia amoebophila (strain UWE25): aroB (Q6MF52; by sequence model)
- Pseudarthrobacter chlorophenolicus (strain ATCC 700700 / DSM 12829 / CIP 107037 / JCM 12360 / KCTC 9906 / NCIMB 13794 / A6) (Arthrobacter chlorophenolicus): aroB (B8H8V5; by sequence model)
- Pseudoalteromonas atlantica (strain T6c / ATCC BAA-1087): aroB (Q15Y44; by sequence model)
- Pseudoalteromonas translucida (strain TAC 125): aroB (Q3IJA2; by sequence model)
- Pseudomonas aeruginosa (strain ATCC 15692 / DSM 22644 / CIP 104116 / JCM 14847 / LMG 12228 / 1C / PRS 101 / PAO1): aroB (P34002; by sequence model)
- Pseudomonas aeruginosa (strain LESB58): aroB (B7V3D1; by sequence model)
- Pseudomonas aeruginosa (strain UCBPP-PA14): aroB (Q02EX9; by sequence model)
- Pseudomonas entomophila (strain DSM 28517 / CCUG 61470 / CECT 7985 / L48): aroB (Q1IGA7; by sequence model)
- Pseudomonas fluorescens (strain ATCC BAA-477 / NRRL B-23932 / Pf-5): aroB (Q4KJI8; by sequence model)
- Pseudomonas fluorescens (strain Pf0-1): aroB (Q3KJA1; by sequence model)
- Pseudomonas fluorescens (strain SBW25): aroB (C3KAI3; by sequence model)
- Pseudomonas paraeruginosa (strain DSM 24068 / PA7) (Pseudomonas aeruginosa (strain PA7)): aroB (A6VDF9; by sequence model)
- Pseudomonas putida (strain ATCC 47054 / DSM 6125 / CFBP 8728 / NCIMB 11950 / KT2440): aroB (Q88CV2; by sequence model)
- Pseudomonas putida (strain ATCC 700007 / DSM 6899 / JCM 31910 / BCRC 17059 / LMG 24140 / F1): aroB (A5WAB1; by sequence model)
- Pseudomonas putida (strain W619): aroB (B1J2J5; by sequence model)
- Pseudomonas savastanoi pv. phaseolicola (strain 1448A / Race 6) (Pseudomonas syringae pv. phaseolicola (strain 1448A / Race 6)): aroB (Q48PH0; by sequence model)
- Pseudomonas syringae pv. syringae (strain B728a): aroB (Q4ZZE3; by sequence model)
- Pseudomonas syringae pv. tomato (strain ATCC BAA-871 / DC3000): aroB (Q87V15; by sequence model)
- Psychrobacter arcticus (strain DSM 17307 / VKM B-2377 / 273-4): aroB (Q4FQI3; by sequence model)
- Psychrobacter cryohalolentis (strain ATCC BAA-1226 / DSM 17306 / VKM B-2378 / K5): aroB (Q1Q8Q9; by sequence model)
- Psychromonas ingrahamii (strain DSM 17664 / CCUG 51855 / 37): aroB (A1SRB7; by sequence model)
- Pyricularia oryzae (strain 70-15 / ATCC MYA-4617 / FGSC 8958) (Rice blast fungus) (Magnaporthe oryzae): MGG_01128 (A4RD09; by sequence model)
- Pyrobaculum aerophilum (strain ATCC 51768 / DSM 7523 / JCM 9630 / CIP 104966 / NBRC 100827 / IM2): aroB (Q8ZW80; by sequence model)
- Pyrobaculum calidifontis (strain DSM 21063 / JCM 11548 / VA1): aroB (A3MUK4; by sequence model)
- Pyrobaculum islandicum (strain DSM 4184 / JCM 9189 / GEO3): aroB (A1RVE1; by sequence model)
- Pyrobaculum neutrophilum (strain DSM 2338 / JCM 9278 / NBRC 100436 / V24Sta) (Thermoproteus neutrophilus): aroB (B1YD64; by sequence model)
- Pyrococcus abyssi (strain GE5 / Orsay): aroB (Q9V1H9; by sequence model)
- Pyrococcus furiosus (strain ATCC 43587 / DSM 3638 / JCM 8422 / Vc1): aroB (Q8U0A8; by sequence model)
- Ralstonia nicotianae (strain ATCC BAA-1114 / GMI1000) (Ralstonia solanacearum): aroB (Q8XV62; by sequence model)
- Ralstonia pickettii (strain 12J): aroB (B2UEG9; by sequence model)
- Rhizobium etli (strain ATCC 51251 / DSM 11541 / JCM 21823 / NBRC 15573 / CFN 42): aroB (Q2K3L3; by sequence model)
- Rhizobium etli (strain CIAT 652): aroB (B3PPF1; by sequence model)
- Rhizobium johnstonii (strain DSM 114642 / LMG 32736 / 3841) (Rhizobium leguminosarum bv. viciae): aroB (Q1MB46; by sequence model)
- Rhizobium leguminosarum bv. trifolii (strain WSM2304): aroB (B5ZSI4; by sequence model)
- Rhizobium meliloti (strain 1021) (Ensifer meliloti) (Sinorhizobium meliloti): aroB (Q92ME7; by sequence model)
- Rhizobium rhizogenes (strain K84 / ATCC BAA-868) (Agrobacterium radiobacter): aroB (B9JBT6; by sequence model)
- Rhodococcus erythropolis (strain PR4 / NBRC 100887): aroB (C0ZZB6; by sequence model)
- Rhodococcus opacus (strain B4): aroB (C1B4I1; by sequence model)
- Rhodopirellula baltica (strain DSM 10527 / NCIMB 13988 / SH1): aroB (Q7UWN8; by sequence model)
- Rhodopseudomonas palustris (strain ATCC BAA-98 / CGA009): aroB (Q6NCG9; by sequence model)
- Rhodopseudomonas palustris (strain BisA53): aroB (Q07VC9; by sequence model)
- Rhodopseudomonas palustris (strain BisB18): aroB (Q21BX8; by sequence model)
- Rhodopseudomonas palustris (strain TIE-1): aroB (B3QAH7; by sequence model)
- Rhodospirillum rubrum (strain ATCC 11170 / ATH 1.1.1 / DSM 467 / LMG 4362 / NCIMB 8255 / S1): aroB (Q2RMW0; by sequence model)
- Rippkaea orientalis (strain PCC 8801 / RF-1) (Cyanothece sp. (strain PCC 8801)): aroB (B7K660; by sequence model)
- Roseobacter denitrificans (strain ATCC 33942 / OCh 114) (Erythrobacter sp. (strain OCh 114)) (Roseobacter denitrificans): aroB (Q164J6; by sequence model)
- Ruegeria pomeroyi (strain ATCC 700808 / DSM 15171 / DSS-3) (Silicibacter pomeroyi): aroB (Q5LSX9; by sequence model)
- Ruegeria sp. (strain TM1040) (Silicibacter sp.): aroB (Q1GGQ1; by sequence model)
- Ruminiclostridium cellulolyticum (strain ATCC 35319 / DSM 5812 / JCM 6584 / H10) (Clostridium cellulolyticum): aroB (B8I359; by sequence model)
- Ruthia magnifica subsp. Calyptogena magnifica: aroB (A1AW10; by sequence model)
- Saccharolobus solfataricus (strain ATCC 35092 / DSM 1617 / JCM 11322 / P2) (Sulfolobus solfataricus): aroB (Q980I9; by sequence model)
- Saccharomyces cerevisiae (strain ATCC 204508 / S288c) (Baker's yeast): ARO1 (P08566; by sequence model)
- Saccharomyces cerevisiae (strain JAY291) (Baker's yeast): ARO1 (C7GIN5; by sequence model)
- Saccharomyces cerevisiae (strain Lalvin EC1118 / Prise de mousse) (Baker's yeast): ARO1 (C8Z543; by sequence model)
- Saccharomyces cerevisiae (strain RM11-1a) (Baker's yeast): ARO1 (B3LGE9; by sequence model)
- Saccharomyces cerevisiae (strain YJM789) (Baker's yeast): ARO1 (A6ZY89; by sequence model)
- Saccharophagus degradans (strain 2-40 / ATCC 43961 / DSM 17024): aroB (Q21H84; by sequence model)
- Saccharopolyspora erythraea (strain ATCC 11635 / DSM 40517 / JCM 4748 / NBRC 13426 / NCIMB 8594 / NRRL 2338): aroB (A4FBE8; by sequence model)
- Salinibacter ruber (strain DSM 13855 / M31): aroB (Q2S2D3; by sequence model)
- Salmonella agona (strain SL483): aroB (B5F8K0; by sequence model)
- Salmonella arizonae (strain ATCC BAA-731 / CDC346-86 / RSK2980): aroB (A9MMD9; by sequence model)
- Salmonella choleraesuis (strain SC-B67): aroB (Q57IY8; by sequence model)
- Salmonella dublin (strain CT_02021853): aroB (B5FJQ9; by sequence model)
- Salmonella enteritidis PT4 (strain P125109): aroB (B5R2D5; by sequence model)
- Salmonella gallinarum (strain 287/91 / NCTC 13346): aroB (B5R7M8; by sequence model)
- Salmonella heidelberg (strain SL476): aroB (B4TKR2; by sequence model)
- Salmonella newport (strain SL254): aroB (B4SVI8; by sequence model)
- Salmonella paratyphi A (strain AKU_12601): aroB (B5BH29; by sequence model)
- Salmonella paratyphi A (strain ATCC 9150 / SARB42): aroB (Q5PLX2; by sequence model)
- Salmonella paratyphi B (strain ATCC BAA-1250 / SPB7): aroB (A9MT55; by sequence model)
- Salmonella paratyphi C (strain RKS4594): aroB (C0Q0G1; by sequence model)
- Salmonella schwarzengrund (strain CVM19633): aroB (B4TY46; by sequence model)
- Salmonella typhi: aroB (Q8Z205; by sequence model)
- Salmonella typhimurium (strain LT2 / SGSC1412 / ATCC 700720): aroB (P77980; by sequence model)
- Scheffersomyces stipitis (strain ATCC 58785 / CBS 6054 / NBRC 10063 / NRRL Y-11545) (Yeast) (Pichia stipitis): ARO1 (A3LSZ2; by sequence model)
- Schizosaccharomyces japonicus (strain yFS275 / FY16936) (Fission yeast): aro1 (B6JVD0; by sequence model)
- Schizosaccharomyces pombe (strain 972 / ATCC 24843) (Fission yeast): aro1 (Q9P7R0; by sequence model)
- Sclerotinia sclerotiorum (White mold) (Whetzelinia sclerotiorum): (Q5XNP0; by sequence model)
- Sclerotinia sclerotiorum (strain ATCC 18683 / 1980 / Ss-1) (White mold) (Whetzelinia sclerotiorum): SS1G_13550 (A7F7H0; by sequence model)
- Serratia proteamaculans (strain 568): aroB (A8GKQ7; by sequence model)
- Shewanella amazonensis (strain ATCC BAA-1098 / SB2B): aroB (A1SB13; by sequence model)
- Shewanella baltica (strain OS155 / ATCC BAA-1091): aroB (A3DA14; by sequence model)
- Shewanella baltica (strain OS185): aroB (A6WTR1; by sequence model)
- Shewanella baltica (strain OS195): aroB (A9L694; by sequence model)
- Shewanella baltica (strain OS223): aroB (B8EBF1; by sequence model)
- Shewanella denitrificans (strain OS217 / ATCC BAA-1090 / DSM 15013): aroB (Q12SL8; by sequence model)
- Shewanella frigidimarina (strain NCIMB 400): aroB (Q088S6; by sequence model)
- Shewanella halifaxensis (strain HAW-EB4): aroB (B0TL76; by sequence model)
- Shewanella loihica (strain ATCC BAA-1088 / PV-4): aroB (A3Q9D8; by sequence model)
- Shewanella oneidensis (strain ATCC 700550 / JCM 31522 / CIP 106686 / LMG 19005 / NCIMB 14063 / MR-1): aroB (Q8EK19; by sequence model)
- Shewanella pealeana (strain ATCC 700345 / ANG-SQ1): aroB (A8GZ30; by sequence model)
- Shewanella piezotolerans (strain WP3 / JCM 13877): aroB (B8CNI9; by sequence model)
- Shewanella putrefaciens (strain CN-32 / ATCC BAA-453): aroB (A4YBT0; by sequence model)
- Shewanella sediminis (strain HAW-EB3): aroB (A8G195; by sequence model)
- Shewanella sp. (strain ANA-3): aroB (A0L242; by sequence model)
- Shewanella sp. (strain MR-4): aroB (Q0HDV7; by sequence model)
- Shewanella sp. (strain MR-7): aroB (Q0I052; by sequence model)
- Shewanella sp. (strain W3-18-1): aroB (A1RPQ6; by sequence model)
- Shewanella woodyi (strain ATCC 51908 / MS32): aroB (B1KP72; by sequence model)
- Shigella boydii serotype 18 (strain CDC 3083-94 / BS512): aroB (B2U3J5; by sequence model)
- Shigella boydii serotype 4 (strain Sb227): aroB (Q31VP5; by sequence model)
- Shigella dysenteriae serotype 1 (strain Sd197): aroB (Q32AK1; by sequence model)
- Shigella flexneri: aroB (Q83PX0; by sequence model)
- Shigella flexneri serotype 5b (strain 8401): aroB (Q0SZS9; by sequence model)
- Shigella sonnei (strain Ss046): aroB (Q3YWN4; by sequence model)
- Shouchella clausii (strain KSM-K16) (Alkalihalobacillus clausii): aroB (Q5WGS7; by sequence model)
- Sinorhizobium medicae (strain WSM419) (Ensifer medicae): aroB (A6UCL4; by sequence model)
- Sodalis glossinidius (strain morsitans): aroB (Q2NQJ2; by sequence model)
- Solanum lycopersicum (Tomato) (Lycopersicon esculentum): DHQS (Q8RU74)
- Solibacter usitatus (strain Ellin6076): aroB (Q01Q15; by sequence model)
- Sordaria macrospora (strain ATCC MYA-333 / DSM 997 / K(L3346) / K-hell): SMAC_02366 (D1ZA70; by sequence model)
- Staphylococcus aureus (strain COL): aroB (Q5HFV8; by sequence model)
- Staphylococcus aureus (strain JH1): aroB (A6U1T4; by sequence model)
- Staphylococcus aureus (strain JH9): aroB (A5ISZ5; by sequence model)
- Staphylococcus aureus (strain MRSA252): aroB (Q6GGU4; by sequence model)
- Staphylococcus aureus (strain MSSA476): aroB (Q6G997; by sequence model)
- Staphylococcus aureus (strain MW2): aroB (Q8NWN4; by sequence model)
- Staphylococcus aureus (strain Mu3 / ATCC 700698): aroB (A7X2G6; by sequence model)
- Staphylococcus aureus (strain Mu50 / ATCC 700699): aroB (P63617; by sequence model)
- Staphylococcus aureus (strain N315): aroB (P63618; by sequence model)
- Staphylococcus aureus (strain NCTC 8325 / PS 47): aroB (Q2FYH0; by sequence model)
- Staphylococcus aureus (strain Newman): aroB (A6QH16; by sequence model)
- Staphylococcus aureus (strain USA300 / TCH1516): aroB (A8Z445; by sequence model)
- Staphylococcus aureus (strain USA300): aroB (Q2FGX5; by sequence model)
- Staphylococcus aureus (strain bovine RF122 / ET3-1): aroB (Q2YY89; by sequence model)
- Staphylococcus carnosus (strain TM300): aroB (B9DNV1; by sequence model)
- Staphylococcus epidermidis (strain ATCC 12228 / FDA PCI 1200): aroB (Q8CP68; by sequence model)
- Staphylococcus epidermidis (strain ATCC 35984 / DSM 28319 / BCRC 17069 / CCUG 31568 / BM 3577 / RP62A): aroB (Q5HP78; by sequence model)
- Staphylococcus haemolyticus (strain JCSC1435): aroB (Q4L6G9; by sequence model)
- Staphylococcus saprophyticus subsp. saprophyticus (strain ATCC 15305 / DSM 20229 / NCIMB 8711 / NCTC 7292 / S-41): aroB (Q49XS1; by sequence model)
- Streptococcus agalactiae serotype III (strain NEM316): aroB (Q8E4F3; by sequence model)
- Streptococcus agalactiae serotype Ia (strain ATCC 27591 / A909 / CDC SS700): aroB (Q3K0D4; by sequence model)
- Streptococcus agalactiae serotype V (strain ATCC BAA-611 / 2603 V/R): aroB (Q8DYU5; by sequence model)
- Streptococcus equi subsp. equi (strain 4047): aroB (C0MC29; by sequence model)
- Streptococcus equi subsp. zooepidemicus (strain H70): aroB (C0MHD7; by sequence model)
- Streptococcus gordonii (strain Challis / ATCC 35105 / BCRC 15272 / CH1 / DL1 / V288): aroB (A8AXZ4; by sequence model)
- Streptococcus mutans serotype c (strain ATCC 700610 / UA159): aroB (Q8DUW2; by sequence model)
- Streptococcus pneumoniae (strain 70585): aroB (C1C7X6; by sequence model)
- Streptococcus pneumoniae (strain ATCC 700669 / Spain 23F-1): aroB (B8ZKM4; by sequence model)
- Streptococcus pneumoniae (strain ATCC BAA-255 / R6): aroB (Q8DPD1; by sequence model)
- Streptococcus pneumoniae (strain CGSP14): aroB (B2IQJ3; by sequence model)
- Streptococcus pneumoniae (strain Hungary19A-6): aroB (B1ICH6; by sequence model)
- Streptococcus pneumoniae (strain JJA): aroB (C1CEW4; by sequence model)
- Streptococcus pneumoniae (strain P1031): aroB (C1CL84; by sequence model)
- Streptococcus pneumoniae (strain Taiwan19F-14): aroB (C1CQY0; by sequence model)
- Streptococcus pneumoniae serotype 19F (strain G54): aroB (B5E5N3; by sequence model)
- Streptococcus pneumoniae serotype 2 (strain D39 / NCTC 7466): aroB (Q04JX2; by sequence model)
- Streptococcus pneumoniae serotype 4 (strain ATCC BAA-334 / TIGR4): aroB (Q97Q56; by sequence model)
- Streptococcus pyogenes serotype M1: aroB (Q99YR3; by sequence model)
- Streptococcus pyogenes serotype M18 (strain MGAS8232): aroB (Q8P036; by sequence model)
- Streptococcus pyogenes serotype M28 (strain MGAS6180): aroB (Q48S61; by sequence model)
- Streptococcus pyogenes serotype M3 (strain ATCC BAA-595 / MGAS315): aroB (P0CZ80; by sequence model)
- Streptococcus pyogenes serotype M3 (strain SSI-1): aroB (P0CZ81; by sequence model)
- Streptococcus pyogenes serotype M49 (strain NZ131): aroB (B5XME6; by sequence model)
- Streptococcus pyogenes serotype M5 (strain Manfredo): aroB (A2RDH0; by sequence model)
- Streptococcus pyogenes serotype M6 (strain ATCC BAA-946 / MGAS10394): aroB (Q5XAW2; by sequence model)
- Streptococcus sanguinis (strain SK36): aroB (A3CNV7; by sequence model)
- Streptococcus suis (strain 05ZYH33): aroB (A4VVS9; by sequence model)
- Streptococcus suis (strain 98HAH33): aroB (A4W236; by sequence model)
- Streptococcus thermophilus (strain ATCC BAA-250 / LMG 18311): aroB (Q5M556; by sequence model)
- Streptococcus thermophilus (strain ATCC BAA-491 / LMD-9): aroB (Q03LH4; by sequence model)
- Streptococcus thermophilus (strain CNRZ 1066): aroB (Q5M0M0; by sequence model)
- Streptomyces avermitilis (strain ATCC 31267 / DSM 46492 / JCM 5070 / NBRC 14893 / NCIMB 12804 / NRRL 8165 / MA-4680): aroB (Q827R8; by sequence model)
- Streptomyces coelicolor (strain ATCC BAA-471 / A3(2) / M145): aroB (Q9KXQ6; by sequence model)
- Stutzerimonas stutzeri (strain A1501) (Pseudomonas stutzeri): aroB (A4VH14; by sequence model)
- Sulfolobus acidocaldarius (strain ATCC 33909 / DSM 639 / JCM 8929 / NBRC 15157 / NCIMB 11770): aroB (Q4JC76; by sequence model)
- Sulfurimonas denitrificans (strain ATCC 33889 / DSM 1251) (Thiomicrospira denitrificans (strain ATCC 33889 / DSM 1251)): aroB (Q30RT3; by sequence model)
- Sulfurisphaera tokodaii (strain DSM 16993 / JCM 10545 / NBRC 100140 / 7) (Sulfolobus tokodaii): aroB (Q96Y96; by sequence model)
- Sulfurovum sp. (strain NBC37-1): aroB (A6Q908; by sequence model)
- Symbiobacterium thermophilum (strain DSM 24528 / JCM 14929 / IAM 14863 / T): aroB (Q67N10; by sequence model)
- Synechococcus sp. (strain ATCC 27144 / PCC 6301 / SAUG 1402/1) (Anacystis nidulans): aroB (Q5N3D4; by sequence model)
- Synechococcus sp. (strain CC9605): aroB (Q3AJM8; by sequence model)
- Synechocystis sp. (strain ATCC 27184 / PCC 6803 / Kazusa): aroB (P73997; by sequence model)
- Syntrophotalea carbinolica (strain DSM 2380 / NBRC 103641 / GraBd1) (Pelobacter carbinolicus): aroB (Q3A2N6; by sequence model)
- Talaromyces marneffei (strain ATCC 18224 / CBS 334.59 / QM 7333) (Penicillium marneffei): aroM-2 (B6QCA7; by sequence model); aroM-1 (B6QWH9; by sequence model)
- Talaromyces stipitatus (strain ATCC 10500 / CBS 375.48 / QM 6759 / NRRL 1006) (Penicillium stipitatum): aroM (B8M0U4; by sequence model)
- Teredinibacter turnerae (strain ATCC 39867 / T7901): aroB (C5BRJ7; by sequence model)
- Thanatephorus cucumeris (Black scurf of potato) (Rhizoctonia solani): (Q8J294; by sequence model)
- Thermoanaerobacter pseudethanolicus (strain ATCC 33223 / 39E) (Clostridium thermohydrosulfuricum): aroB (B0K924; by sequence model)
- Thermoanaerobacter sp. (strain X514): aroB (B0K0I7; by sequence model)
- Thermobifida fusca (strain YX): aroB (Q47QY7; by sequence model)
- Thermococcus kodakarensis (strain ATCC BAA-918 / JCM 12380 / KOD1) (Pyrococcus kodakaraensis (strain KOD1)): aroB (Q5JFX1; by sequence model)
- Thermodesulfovibrio yellowstonii (strain ATCC 51303 / DSM 11347 / YP87): aroB (B5YHI4; by sequence model)
- Thermoplasma acidophilum (strain ATCC 25905 / DSM 1728 / JCM 9062 / NBRC 15155 / AMRC-C165): aroB (Q9HLE3; by similarity)
- Thermoplasma volcanium (strain ATCC 51530 / DSM 4299 / JCM 9571 / NBRC 15438 / GSS1): aroB (Q978S6; by sequence model)
- Thermosynechococcus vestitus (strain NIES-2133 / IAM M-273 / BP-1): aroB (Q8DKS3; by sequence model)
- Thermotoga maritima (strain ATCC 43589 / DSM 3109 / JCM 10099 / NBRC 100826 / MSB8): aroKB (Q9WYI3)
- Thioalkalivibrio sulfidiphilus (strain HL-EbGR7): aroB (B8GPV3; by sequence model)
- Thiobacillus denitrificans (strain ATCC 25259 / T1): aroB (Q3SLY4; by sequence model)
- Tolumonas auensis (strain DSM 9187 / NBRC 110442 / TA 4): aroB (C4LB07; by sequence model)
- Trichormus variabilis (strain ATCC 29413 / PCC 7937) (Anabaena variabilis): aroB (Q3M4V2; by sequence model)
- Tropheryma whipplei (strain TW08/27) (Whipple's bacillus): aroB (Q83HU4; by sequence model)
- Tropheryma whipplei (strain Twist) (Whipple's bacillus): aroB (Q83GD7; by sequence model)
- Uncinocarpus reesii (strain UAMH 1704) (Gymnoascus siglerae): UREG_07217 (C4JYG6; by sequence model)
- Verticillium alfalfae (strain VaMs.102 / ATCC MYA-4576 / FGSC 10136) (Verticillium wilt of alfalfa) (Verticillium albo-atrum): VDBG_03429 (C9SE96; by sequence model)
- Vesicomyosocius okutanii subsp. Calyptogena okutanii (strain HA): aroB (A5CX62; by sequence model)
- Vibrio atlanticus (strain LGP32) (Vibrio splendidus (strain Mel32)): aroB (B7VLJ6; by sequence model)
- Vibrio campbellii (strain ATCC BAA-1116): aroB (A7MSY2; by sequence model)
- Vibrio cholerae serotype O1 (strain ATCC 39315 / El Tor Inaba N16961): aroB (Q9KNV2; by sequence model)
- Vibrio parahaemolyticus serotype O3:K6 (strain RIMD 2210633): aroB (Q87L68; by sequence model)
- Vibrio vulnificus (strain CMCP6): aroB (Q8DCM0; by sequence model)
- Vibrio vulnificus (strain YJ016): aroB (Q7MH84; by sequence model)
- Wolinella succinogenes (strain ATCC 29543 / DSM 1740 / CCUG 13145 / JCM 31913 / LMG 7466 / NCTC 11488 / FDC 602W) (Vibrio succinogenes): aroB (Q7M8N9; by sequence model)
- Xanthomonas campestris pv. campestris (strain 8004): aroB (Q4UX86; by sequence model)
- Xanthomonas campestris pv. campestris (strain ATCC 33913 / DSM 3586 / NCPPB 528 / LMG 568 / P 25): aroB (Q8P6X3; by sequence model)
- Xanthomonas citri pv. citri (strain 306): aroB (Q8PI87; by sequence model)
- Xanthomonas euvesicatoria pv. vesicatoria (strain 85-10) (Xanthomonas campestris pv. vesicatoria): aroB (Q3BQS1; by sequence model)
- Xanthomonas oryzae pv. oryzae (strain KACC10331 / KXO85): aroB (Q5H3H4; by sequence model)
- Xanthomonas oryzae pv. oryzae (strain MAFF 311018): aroB (Q2P6C9; by sequence model)
- Xanthomonas oryzae pv. oryzae (strain PXO99A): aroB (B2SKP5; by sequence model)
- Xylella fastidiosa (strain 9a5c): aroB (Q9PDP5; by sequence model)
- Xylella fastidiosa (strain M12): aroB (B0U6C7; by sequence model)
- Xylella fastidiosa (strain M23): aroB (B2I9G0; by sequence model)
- Xylella fastidiosa (strain Temecula1 / ATCC 700964): aroB (Q87DU9; by sequence model)
- Yarrowia lipolytica (strain CLIB 122 / E 150) (Yeast) (Candida lipolytica): ARO1 (Q6C1X5; by sequence model)
- Yersinia pestis: aroB (Q8ZJF6; by sequence model)
- Yersinia pestis (strain Pestoides F): aroB (A4TGU2; by sequence model)
- Yersinia pestis bv. Antiqua (strain Angola): aroB (A9R4A9; by sequence model)
- Yersinia pestis bv. Antiqua (strain Antiqua): aroB (Q1C2P3; by sequence model)
- Yersinia pestis bv. Antiqua (strain Nepal516): aroB (Q1CCP0; by sequence model)
- Yersinia pseudotuberculosis serotype I (strain IP32953): aroB (Q664M0; by sequence model)
- Yersinia pseudotuberculosis serotype IB (strain PB1/+): aroB (B2K5T4; by sequence model)
- Yersinia pseudotuberculosis serotype O:1b (strain IP 31758): aroB (A7FNT5; by sequence model)
- Yersinia pseudotuberculosis serotype O:3 (strain YPIII): aroB (B1JIQ4; by sequence model)
- Zygosaccharomyces rouxii (Yeast) (Saccharomyces rouxii): ARO1 (C5DVG6; by sequence model)
- Zymomonas mobilis subsp. mobilis (strain ATCC 31821 / ZM4 / CP4): aroB (Q5NPY8; by sequence model)

Literature: PMID:20978656, PMID:2514789, PMID:9685163, PMID:5275368

Enzyme classification: EC 4.2.3.4, 3-dehydroquinate synthase
Gene Ontology function: GO:0003856 3-dehydroquinate synthase activity
Cross-references: EcoCyc 3-DEHYDROQUINATE-SYNTHASE-RXN; MetaCyc 3-DEHYDROQUINATE-SYNTHASE-RXN; M-CSA M0059; KEGG R03083
Rhea entry RHEA:21968. (part 2 of 2)
